Immunology Meets Bioengineering: Improving the Effectiveness of Glioblastoma Immunotherapy
Immunology Meets Bioengineering: Improving the Effectiveness of Glioblastoma Immunotherapy. Zahra Fekrirad, et al. Cancers (Basel). 2022 Aug;14(15):3698. PMC9367505, F3

Different transportation mechanisms could be used for passing the BBB and delivering the drug to the glioblastoma cells. There are two main mechanisms for transporting molecules through the BBB: the paracellular pathway and the transcellular pathway which contains four different subparts: Receptor-mediated transcytosis, adsorptive-mediated, carrier/transporter-mediated transcytosis, and cell-mediated transcytosis. Reprinted with permission from [].
